N-nitroso(di-n-propyl)amine
Rattus norvegicus, Comparative Toxicogenomics Database, MeSH C013161

Interactions in context:
- CYP2B1 protein affects the metabolism of N-nitroso(di-n-propyl)amine (PMID 10910959)
- CYP2B1 protein results in decreased nitrosation of N-nitroso(di-n-propyl)amine (PMID 10910959)
- CYP2B1 protein results in increased hydroxylation of N-nitroso(di-n-propyl)amine (PMID 8625499)
